Comparative Transcriptome Analysis of Short Fiber Mutants Ligon-Lintless 1 And 2 Reveals Common Mechanisms Pertinent to Fiber Elongation in Cotton (Gossypium hirsutum L.)
Comparative Transcriptome Analysis of Short Fiber Mutants Ligon-Lintless 1 And 2 Reveals Common Mechanisms Pertinent to Fiber Elongation in Cotton (Gossypium hirsutum L.). Matthew K. Gilbert, et al. PLoS One. 2014;9(4):e95554. PMC3991655, F7

Enzymes involved in the synthesis of UDP-D-glucaronic acid are altered in both Li1 and Li2 mutants. Blue indicates up-regulated probes and red indicates down regulation. The arrows point to steps of the pathway that are discussed in more detail in the text.
